Text mining of the figure suggests these Homo sapiens genes: AIMP2, GRIN1, GRIN2A, GRIN2B, GRIN2C, GRIN2D, GRIN3A, GRIN3B, NFKB1, KMO, KATNB1, F11R, TSTD1, IDO1, CRK, MAPK14, MAPK1, GRAP2, AHSA1, POLDIP2, MAPK11, MAPK12, MAPK13, MAPK3, MAPK8, MAPK9, MAPK10

Caption: Neurotransmitter targets for therapeutic development in psychiatric disorders. Aside from the more obvious immune targets of therapeutic interventions (eg, cytokines and their receptors, adhesion molecules, and chemokines), there are a host of metabolic and immunologic signaling pathways that mediate the downstream effects of inflammation on neurotransmitter systems including the synthesis, reuptake and release of dopamine, glutamate, and serotonin. Moreover, there is increasing interest in the role of the kynurenine pathway in multiple aspects of the impact of inflammation on excitotoxicity and neurotransmitter metabolism. 5HT: serotonin; 5HTT: serotonin transporter; BH4: tetrahydrobiopterin; DA: dopamine; EAAT: excitatory amino acid transporter; Glu: glutamate; IDO: indoleamine 2,3 dioxygenase; IL: interleukin; KA: kynurenic acid; KAT: kynurenine aminotransferase; KMO: kynurenine 3-monooxygenase; KYN: kynurenine; MAPK: mitogen-activated protein kinase; nAChR: nicotinic acetylcholine receptor; NF-κB: nuclear factor-κB; NMDAR: N-methyl-D-aspartate receptor; Phe: phenylalanine; QA: quinolinic acid; TH: tyrosine hydroxylase; TNF: tumor necrosis factor; TRP: tryptophan; Tyr: tyrosine.
Paper: Therapeutic Implications of Brain–Immune Interactions: Treatment in Translation. Andrew H Miller, et al. Neuropsychopharmacology. 2017 Jan;42(1):334-359. PMC5143492, F3
Pathway figure: Neurotransmitter targets for therapeutic development in psychiatric disorders
